Reaction: Decanoyl-CoA + Acetyldithio-CoA <-> Coenzyme A + 3-Oxododecanoyldithio-CoA (SABIO-RK)

Bos taurus: acetyl-CoA C-acyltransferase (EC 2.3.1.16), ACAA2 (Q3T0R7). Source: An acyl-coenzyme A chain length dependent assay for 3-oxoacyl-coenzyme A thiolases employing acetyldithio-coenzyme A (PMID 2048733).
  Decanoyl-CoA + Acetyldithio-CoA => Coenzyme A + 3-Oxododecanoyldithio-CoA; tissue liver; concentration(Decanoyl-CoA) 5e-06 to 8e-05 M, concentration(Acetyldithio-CoA) 0.0002 M, Vmax 2e-07 mol s^-1 g^-1
Sus scrofa: acetyl-CoA C-acyltransferase (EC 2.3.1.16), LCTHIO (Q9TUF6). Source: An acyl-coenzyme A chain length dependent assay for 3-oxoacyl-coenzyme A thiolases employing acetyldithio-coenzyme A (PMID 2048733).
  Acetyldithio-CoA + Decanoyl-CoA => Coenzyme A + 3-Oxododecanoyldithio-CoA; tissue heart; rate law Michaelis-Menten; pH 8.5, 25 °C; concentration(Acetyldithio-CoA) 0.0002 M, Km(Decanoyl-CoA) 1.07e-05 ± 2.4e-06 M, concentration(Decanoyl-CoA) 5e-06 to 8e-05 M, Vmax 2.833e-07 ± 1.667e-08 mol s^-1 g^-1